(E)-beta-caryophyllene
Type: natural product

Targets:
1. CB2 receptor [CNR2] (agonist; pKi 6.8; human; PMID 30096653)
2. CB2 receptor [CNR2] (agonist; pEC50 5.7; human; PMID 30096653)